# LEE_COLD-ICE1-CBF2_UP

Organism: Arabidopsis thaliana
Source: PlantGSEA

Cold Up-regulated CBF2 Specific Target Genes Whose Expression is Affected by ice1 (Table S 16 PubmedID:16214899)

Genes (19):
- AT3G55760 (uncharacterized protein)
- AT4G12000 (SNARE associated Golgi protein family)
- AT1G27200 (glycosyltransferase family protein (DUF23))
- AT1G80130 (Tetratricopeptide repeat (TPR)-like superfamily protein)
- ACA8 (autoinhibited Ca2+ -ATPase)
- AT3G09540 (Pectin lyase-like superfamily protein)
- AT1G10090 (Early-responsive to dehydration stress protein (ERD4))
- AT1G10410 (CW14 protein (DUF1336))
- AT5G24570 (uncharacterized protein)
- BGLU25 (beta glucosidase 25)
- NRT1.7 (nitrate transporter 1.7)
- AT1G78070 (Transducin/WD40 repeat-like superfamily protein)
- AT1G76580 (Squamosa promoter-binding protein-like (SBP domain) transcription factor family protein)
- COR413IM1 (COLD REGULATED 314 INNER MEMBRANE 1)
- FMO GS-OX4 (flavin-monooxygenase glucosinolate S-oxygenase 4)
- ADH1 (alcohol dehydrogenase 1)
- ERD4 (Early-responsive to dehydration stress protein (ERD4))
- SUS1 (sucrose synthase 1)
- AT4G32190 (Myosin heavy chain-related protein)

Collection: Literature
